SCO2127 regulon
Streptomyces coelicolor A3(2), Abasy Atlas

Repressed targets (5):
- SCO0204: weak evidence
- SCO0216: weak evidence
- SCO0179: weak evidence
- SCO0200: weak evidence
- SCO0217: weak evidence
